Organism: Escherichia coli K-12 MG1655
Source: RegulonDB 14.5
Location: 1658069-1665120, forward strand
Promoter sequences: the transcription start is the capital letter

Genes in order:
1. ynfE (b1587): putative selenate reductase YnfE
2. ynfF (b1588): putative selenate reductase YnfF
3. ynfG (b1589): putative oxidoreductase YnfG
4. ynfH (b1590): putative menaquinol dehydrogenase
5. dmsD (b1591): redox enzyme maturation protein DmsD

Transcription units:
- ynfE, ynfF, ynfG, ynfH, dmsD, from promoter ynfEp2 (sigma38), start -66 from ynfE, sequence tcatacccttctattgatatggattaataattcttaacccaaaatgggtagactccctctAttgttagcgcgctaaatatt; activated by FNR; repressed by NarL-phosphorylated. Weak evidence, PMID 14522592.
- ynfE, ynfF, ynfG, ynfH, dmsD, from promoter ynfEp (sigma70), start -66 from ynfE, sequence tcatacccttctattgatatggattaataattcttaacccaaaatgggtagactccctctAttgttagcgcgctaaatatt; activated by FNR; repressed by NarL-phosphorylated. Weak evidence, PMID 14522592.

Operon: ynfEFGH-dmsD
